Text mining of the figure suggests these Homo sapiens genes: IGLL1

Caption: Metabolic reconstruction of DMS and thiosulfate metabolism in H. denitrificans XT based on genome sequence analysis, comparative proteomics, and reverse genetics. Fold changes (log2) in protein abundancies are given next to proteins detected as significant in the proteomic study. Prosthetic groups are indicated: orange boxes, [4Fe–4S]; red diamond, non-cubane [4Fe–4S], yellow oval, FAD. DMS, MO DMS monooxygenase; MTO, methanethiol oxidase; TsdA, thiosulfate dehydrogenase
Paper: A novel bacterial sulfur oxidation pathway provides a new link between the cycles of organic and inorganic sulfur compounds. Tobias Koch, et al. ISME J. 2018 Oct;12(10):2479-2491. PMC6155103, Fig. 2
Pathway figure: Metabolic reconstruction of DMS and thiosulfate metabolism in H
